Mimosine
Macaca, Comparative Toxicogenomics Database, MeSH D008898

Mimosine results in decreased expression of mRNA:
- LHCGR (PMID 19293332)

Effects on cell and tissue processes:
- Mimosine results in decreased cell cycle, in Granulosa Cells, Cells, Cultured (PMID 19293332)
